mir-37 (WB:WBGene00003265)
GO-CAM causal activity model. Organism: Caenorhabditis elegans.

Annotated activities:
- mir-37 has mRNA binding [PMID 11679671]
- mir-37 acts in RNA destabilization [PMID 11679671]